Kinetic measurements of one enzymatic reaction
Porphyromonas gingivalis: protein-arginine deiminase (EC 3.5.3.15), PG_1424 (Q9RQJ2). Source: Purification, characterization, and sequence analysis of a potential virulence factor from Porphyromonas gingivalis, peptidylarginine deiminase (PMID 10377098).
  forward direction; cofactor Riboflavin-5-phosphate, FAD; pH 8, 37 °C; concentration(Riboflavin-5-phosphate) 2.5e-05 M, Vmax/Km(Bradykinin) 0.04167 l g^-1 s^-1, Vmax 1.95e-06 mol s^-1 g^-1, Km(Bradykinin) 4.7e-05 M, concentration(FAD) 2.5e-05 M

Reaction: H2O + Bradykinin <-> NH3 + 9-Citrulline bradykinin (SABIO-RK)